Possible Homo sapiens genes, matched automatically to the figure's text: PDK1, MTOR, TNF

Caption: (A) Following regular resistance exercise and EAA treatment, a decrease in myostatin and TNF-α and an increase in IRISIN activate the mTOR signaling pathway → increasing muscle mass through a decrease in inflammation and the activation of protein synthesis. (B) Compared to EAA intake or resistance exercise alone, EAA intake and resistance exercise appear to be more positive for improving muscle quality and myokines. Therefore, a combined treatment of resistance exercise and EAA can be recommended to maintain health in adults because it has a synergistic effect in improving muscle synthesis, myokines, and inflammation factors
Paper: Effects of Resistance Exercise and Essential Amino Acid Intake on Muscle Quality, Myokine, and Inflammation Factors in Young Adult Males. Deokhwa Jeong, et al. Nutrients. 2024 Jun;16(11). PMC11174838, F3
Pathway figure: Resistance Exercise and Essential Amino Acid Intake on Muscle Quality, Myokine, and Inflammation Factors in Young Adult Males
